MNXR160134: Very long O-antigen consisting of 100 repeat units group O:9 46 27 to lipopolysaccharide ligase

Reaction: Periplasmic lipopolysaccharide group O:9 46 27 with a very long O antigen polysaccharide + undecaprenyl diphosphate = Periplasmic O antigen group O:9 46 27 polysaccharide with a very long chain length (100 repeat units) + Core oligosaccharide lipid A
Not balanced or not checked.
Compounds:
- Periplasmic lipopolysaccharide group O:9 46 27 with a very long O antigen polysaccharide (MNXM1092205; biggM:LPS9_46_27_VL)
- undecaprenyl diphosphate (MNXM1364680; chebi:53042), C55H92O7P2, charge 0, SMILES CC(C)=CCCC(C)=CCCC(C)=CCCC(C)=CCCC(C)=CCCC(C)=CCCC(C)=CCCC(C)=CCCC(C)=CCCC(C)=CCCC(C)=CCOP(=O)(O)OP(=O)(O)O
- Periplasmic O antigen group O:9 46 27 polysaccharide with a very long chain length (100 repeat units) (MNXM1092413; biggM:OA9_46_27_VL)
- Core oligosaccharide lipid A (MNXM47647; biggM:colipa), C176H307N2O100P4, charge -7, SMILES CCCCCCCCCCCCCC(=O)OC(CCCCCCCCCCC)CC(=O)OC1C(NC(=O)CC(CCCCCCCCCCC)OC(=O)CCCCCCCCCCC)C(OCC2OC(OP(=O)([O-])O)C(NC(=O)CC(O)CCCCCCCCCCC)C(OC(=O)CC(O)CCCCCCCCCCC)C2O)OC(COC2(C(=O)[O-])CC(OC3(C(=O)[O-])CC(OC4(C(=O)[O-])CC(O)C(O)C(C(O)CO)O4)C(OC4OC(C)C(O)C(O)C4O)C(C(O)CO)O3)C(OC3OC(C(O)CO)C(OP(=O)([O-])O)C(OC4OC(C(O)COC5OC(C(O)CO)C(O)C(O)C5O)C(OP(=O)([O-])O)C(OC5OC(COC6OC(CO)C(O)C(O)C6O)C(O)C(OC6OC(CO)C(O)C(O)C6OC6OC(COC7OC(C(O)CO)C(O)C(O)C7O)C(O)C(O)C6O)C5O)C4O)C3O)C(C(O)CO)O2)C1OP(=O)([O-])O

The same reaction in each source database:
- BiGG OA9_46_27LVL (Very long O-antigen consisting of 100 repeat units group O:9 46 27 to lipopolysaccharide ligase): H+ + Undecaprenyl diphosphate + Periplasmic lipopolysaccharide group O:9 46 27 with a very long O antigen polysaccharide = Core oligosaccharide lipid A + Periplasmic O antigen group O:9 46 27 polysaccharide with a very long chain length (100 repeat units)
